enviPath rule 3-Hydroxy-3-alkylcarboxylate → Acetate + Ketone3-Hydroxy-3-alkylketone → 2 KetonesComments:Some compounds that trigger this rule are CoA adducts. CoA has been removed for simplification.: enviPath–The environmental contaminant biotransformation pathway resource. J Wicker, T Lorsbach, M

Gütlein, E Schmid, D Latino, S Kramer, K Fenner. Nucleic Acids Research, gkv1229
After you register, you have more permissions on
this site, e.g., can create your own
packages, submit data for review, and set access
permissions to your data.
The password must contain 8 to 30 characters
The following characters are allowed:
- Upper and lower case characters
- Digits
- Special characters _, -, +